Kinase or kinase group: EphA4 (EPH receptor A4)
Species: Homo sapiens
Database: Phospho.ELM

Substrates and sites (1):
- EPHA4 (EPH receptor A4): Y596 EKHLNQGVRTYVDPFTYEDPN; Y602 GVRTYVDPFTYEDPNQAVREF; PMID 8622893
